Reaction: S-adenosyl-L-methionine:hydroxyisoflavone 7-O-methyltransferase
KEGG reaction R06794

## Equation
Genistein + S-Adenosyl-L-methionine <=> Prunetin + S-Adenosyl-L-homocysteine

## Compounds
  S-Adenosyl-L-methionine (C00019, C15H22N6O5S)
  S-Adenosyl-L-homocysteine (C00021, C14H20N6O5S)
  Genistein (C06563, C15H10O5)
  Prunetin (C10521, C16H12O5)

## Substrate-product pairs
  S-Adenosyl-L-methionine / S-Adenosyl-L-homocysteine (RC00003)
  Genistein / Prunetin (RC00392)

## Pathways
  Isoflavonoid biosynthesis (map00943)

## Enzymes
  isoflavone 7-O-methyltransferase (EC 2.1.1.150)

## Orthologs
  isoflavone-7-O-methyltransferase (K13262)

## Comment
  isoflavone 7-O-methyltransferase
